L-phenylalanine degradation in Rhodopseudomonas palustris (strain TIE-1)

Class: Amino-acid degradation

Sub-pathway: acetoacetate and fumarate from L-phenylalanine
Step 4 of 6: Homogentisate 1,2-dioxygenase, gene hmgA (Rpal_5153), UniProt B3QB98, EC 1.13.11.5
  homogentisate + O2 = 4-maleylacetoacetate + H(+) [RHEA:15449]
  Cofactors: Fe cation
  Evidence for the pathway: by sequence model
